trisialoganglioside GT1
Homo sapiens, Comparative Toxicogenomics Database, MeSH C016481

Interactions in context:
- Botulinum Toxins, Type A binds to [SV2C protein co-treated with trisialoganglioside GT1] (PMID 30016653)
- Sodium Chloride inhibits the reaction [Botulinum Toxins, Type A binds to [SV2C protein co-treated with trisialoganglioside GT1]] (PMID 30016653)
